Organism: Homo sapiens
Source: CollecTRI2
Regulator class: DNA-binding transcription factor
Content: signed links from curated resources and from text mining of abstracts (ExTRI2); counts in brackets are statements of an increase or a decrease

Activated targets (19):
- LGR5 (leucine rich repeat containing G protein-coupled receptor 5): ExTRI2 (2 up, 0 down); PMID 24185900, 24838609
- IL1B (interleukin 1 beta): ExTRI2; PMID 30619271
- XRCC2 (X-ray repair cross complementing 2): ExTRI2; PMID 26300006
- IL23A (interleukin 23 subunit alpha): ExTRI2; PMID 30619271
- ZEB1 (zinc finger E-box binding homeobox 1): ExTRI2; PMID 32512343
- TIMP1 (TIMP metallopeptidase inhibitor 1): ExTRI2; PMID 30619271
- SNAI1 (snail family transcriptional repressor 1): ExTRI2 (3 up, 0 down); PMID 32512343, 30619271, 24185900
- IL17A (interleukin 17A): ExTRI2; PMID 30619271
- FN1 (fibronectin 1): ExTRI2; PMID 30619271
- CCL11 (C-C motif chemokine ligand 11): ExTRI2; PMID 36651177
- PROM1 (prominin 1): ExTRI2 (2 up, 0 down); PMID 24185900, 24838609
- ACTA1 (actin alpha 1, skeletal muscle): ExTRI2; PMID 30619271
- XRCC4 (X-ray repair cross complementing 4): ExTRI2; PMID 26300006
- CXCL8 (C-X-C motif chemokine ligand 8): ExTRI2; PMID 30619271
- MIR144 (microRNA 144): ExTRI2 (2 up, 0 down); PMID 32863912
- CTNNB1 (catenin beta 1): ExTRI2; PMID 22963690, 28523575
- SNAI2 (snail family transcriptional repressor 2): ExTRI2; PMID 30619271
- PTEN (phosphatase and tensin homolog): ExTRI2 (3 up, 0 down); PMID 32782613
- MYC (MYC proto-oncogene, bHLH transcription factor): ExTRI2; PMID 31570506

Repressed targets (12):
- HK2 (hexokinase 2): ExTRI2; PMID 36514923
- FBXW11 (F-box and WD repeat domain containing 11): ExTRI2; PMID 29179460
- ODC1 (ornithine decarboxylase 1): ExTRI2; PMID 10448078
- NANOG (Nanog homeobox): ExTRI2, GEREDB, NTNU Curated (0 up, 2 down); PMID 18757296, 21915945, 22963690
- ANXA10 (annexin A10): ExTRI2 (0 up, 4 down); PMID 37041757
- VIM (vimentin): ExTRI2 (1 up, 1 down); PMID 30619271, 12771217
- NRP2 (neuropilin 2): ExTRI2; PMID 29941555
- TET2 (tet methylcytosine dioxygenase 2): ExTRI2; PMID 27345836
- ROCK1 (Rho associated coiled-coil containing protein kinase 1): ExTRI2 (0 up, 3 down); PMID 32863912
- CTLA4 (cytotoxic T-lymphocyte associated protein 4): ExTRI2 (0 up, 3 down); PMID 31511645
- MIR221 (microRNA 221): ExTRI2 (0 up, 3 down); PMID 32782613
- GDNF (glial cell derived neurotrophic factor): ExTRI2; PMID 29941555

Targets with no sign in the literature, given a positive sign by the database's default rules (21):
- ACLY (ATP citrate lyase): ExTRI2; PMID 36121916
- ALOX5 (arachidonate 5-lipoxygenase): ExTRI2; PMID 32096311
- CCL2 (C-C motif chemokine ligand 2): ExTRI2; PMID 36438499
- CCL5 (C-C motif chemokine ligand 5): ExTRI2; PMID 36438499
- CDKN1A (cyclin dependent kinase inhibitor 1A): ExTRI2; PMID 36514923
- DIO3 (iodothyronine deiodinase 3): ExTRI2; PMID 28180295
- DLK1 (delta like non-canonical Notch ligand 1): ExTRI2; PMID 28180295
- EHMT1 (euchromatic histone lysine methyltransferase 1): ExTRI2; PMID 31782544
- GAST (gastrin): ExTRI2; PMID 10448078
- H2AX (H2A.X variant histone): ExTRI2; PMID 36514923
- HMGA1 (high mobility group AT-hook 1): ExTRI2; PMID 36514923
- IDH2 (isocitrate dehydrogenase (NADP(+)) 2): ExTRI2; PMID 36121916
- KLF15 (KLF transcription factor 15): ExTRI2; PMID 34604953
- LDHA (lactate dehydrogenase A): ExTRI2; PMID 36121916
- ME2 (malic enzyme 2): ExTRI2; PMID 36121916
- SRPK1 (SRSF protein kinase 1): ExTRI2; PMID 36172261
- TERF1 (telomeric repeat binding factor 1): ExTRI2; PMID 36514923
- TERF2 (telomeric repeat binding factor 2): ExTRI2; PMID 36514923
- TERT (telomerase reverse transcriptase): ExTRI2; PMID 36514923
- TP53 (tumor protein p53): ExTRI2; PMID 36514923
- ZIC2 (Zic family zinc finger 2): ExTRI2; PMID 31782544

Regulator: ZNF281 (zinc finger protein 281)
